Reaction: acetoin + NADP(+) = diacetyl + H(+) + NADPH
Mass and charge balanced.
Compounds:
- acetoin (MNXM1092472; chebi:15688), C4H8O2, charge 0, SMILES CC(=O)C(C)O
- NADP(+) (MNXM5; chebi:58349), C21H25N7O17P3, charge -3, SMILES NC(=O)C1=CC=C[N+]([C@@H]2O[C@H](COP(=O)([O-])OP(=O)([O-])OC[C@H]3O[C@@H](N4C=NC5=C4N=CN=C5N)[C@H](OP(=O)([O-])[O-])[C@@H]3O)[C@@H](O)[C@H]2O)=C1
- diacetyl (MNXM1467; chebi:16583), C4H6O2, charge 0, SMILES CC(=O)C(C)=O
- H(+) (MNXM1; mnx:PROTON), H, charge 1, SMILES [H+]
- NADPH (MNXM738702; chebi:57783), C21H26N7O17P3, charge -4, SMILES NC(=O)C1=CN([C@@H]2O[C@H](COP(=O)([O-])OP(=O)([O-])OC[C@H]3O[C@@H](N4C=NC5=C4N=CN=C5N)[C@H](OP(=O)([O-])[O-])[C@@H]3O)[C@@H](O)[C@H]2O)C=CC1

The same reaction in each source database:
- MetaCyc: acetoin + NADP+ <= diacetyl + NADPH + H+
- Rhea: acetoin + NADP(+) = diacetyl + NADPH + H(+)
- SABIO-RK: H+ + NADPH + Dimethylglyoxal = NADP+ + Acetoin

Names: acetoin:NADP+ oxidoreductase; L-xylulose reductase; sepiapterin reductase (L-erythro-7,8-dihydrobiopterin forming); glycerol 2-dehydrogenase (NADP(+)); carbonyl reductase (NADPH); alcohol dehydrogenase (NADP(+)); aldose reductase; 3alpha-hydroxysteroid dehydrogenase (Re-specific); 3alpha-hydroxysteroid 3-dehydrogenase (Si-specific); glycerol dehydrogenase (NADP(+)); succinic semialdehyde reductase; aldehyde dehydrogenase (NAD(+))
EC numbers: 1.1.1; 1.1.1.10 (L-xylulose reductase); 1.1.1.153 (sepiapterin reductase (L-erythro-7,8-dihydrobiopterin forming)); 1.1.1.156 (glycerol 2-dehydrogenase (NADP(+))); 1.1.1.184 (carbonyl reductase (NADPH)); 1.1.1.2 (alcohol dehydrogenase (NADP(+))); 1.1.1.21 (aldose reductase); 1.1.1.213 (3alpha-hydroxysteroid dehydrogenase (Re-specific)); 1.1.1.50 (3alpha-hydroxysteroid 3-dehydrogenase (Si-specific)); 1.1.1.72 (glycerol dehydrogenase (NADP(+))); 1.1.1.n11 (succinic semialdehyde reductase); 1.2.1.3 (aldehyde dehydrogenase (NAD(+)))
Source identifiers: MetaCyc ACETOINDEHYDROG-A-RXN, Rhea 35607, SABIO-RK 7997
MetaNetX MNXR151159
